geranylgeranyl diphosphate = (13E)-labda-7,13-dien-15-yl diphosphate
Rhea reaction RHEA:32071

Participants:
- geranylgeranyl diphosphate [geranylgeranyl diphosphate(3−)]: CHEBI:57533; formula C20H33O7P2, charge -3; SMILES CC(C)=CCCC(C)=CCCC(C)=CCCC(C)=CCOP(=O)([O-])OP(=O)([O-])[O-]
- (13E)-labda-7,13-dien-15-yl diphosphate [(5S,9S,10S,13E)-labda-7,13-dien-15-yl diphosphate(3−)]: CHEBI:63682; formula C20H33O7P2, charge -3; SMILES CC1=CC[C@H]2C(C)(C)CCC[C@]2(C)[C@H]1CC/C(C)=C/COP(=O)([O-])OP(=O)([O-])[O-]
Reaction SMILES (left to right): CC(C)=CCCC(C)=CCCC(C)=CCCC(C)=CCOP(=O)([O-])OP(=O)([O-])[O-]>>[H][C@@]12CC=C(C)[C@H](CC/C(C)=C/COP(=O)([O-])OP(=O)([O-])[O-])[C@@]1(C)CCCC2(C)C
Status: approved, chemically balanced.
Cross-references: MetaCyc RXN-14242
Comment: RHEA:32071 part of RHEA:32075

Literature: PMID:21751328
